Organism: Pichia angusta (Yeast) (Hansenula polymorpha)

Sub-pathway: glycerone phosphate from glycerol (oxidative route)
Step 2 of 2: Dihydroxyacetone kinase, gene DAK, UniProt O60017, EC 2.7.1.28, 2.7.1.29
  dihydroxyacetone + ATP = dihydroxyacetone phosphate + ADP + H(+) [RHEA:15773]
  D-glyceraldehyde + ATP = D-glyceraldehyde 3-phosphate + ADP + H(+) [RHEA:13941]

Pathway: glycerol fermentation (polyol metabolism) in Pichia angusta (Yeast) (Hansenula polymorpha).
